A, Position frequency matrix of the T‐cell factor (TCF) motif was obtained from the JASPAR database (http://jaspar.genereg.net)
Discovery of chemical probes that suppress Wnt/β‐catenin signaling through high‐throughput screening. Kiyoshi Yamaguchi, et al. Cancer Sci. 2020 Mar;111(3):783-794. PMC7060471, F1

A, Position frequency matrix of the T‐cell factor (TCF) motif was obtained from the JASPAR database (http://jaspar.genereg.net). B, TOPFlash consists of tandemly repeated TCF motifs (Wnt response elements [WREs]) upstream of a minimal promoter that drives luciferase gene expression. FOPFlash has mutated motifs (mWREs) and is used to normalize the TOPFlash activity. HAL reporter was developed as a luciferase reporter driven by 8 copies of the promoter of histidine ammonia‐lyase (HAL). Transcription factor (TF) that regulates the activity of HAL promoter is under investigation. C, These reporter plasmids were designed for monitoring the activity of Wnt/β‐catenin pathway in cultured cells. When the pathway is inhibited, TOPFlash and HAL reporter activities are decreased and increased, respectively

Automatic matches of the figure's words to Homo sapiens gene names (unchecked): CTNNB1, HAL, TF
